RHEA:77627: 1-O-alkylglycerol + an acyl-CoA = 1-O-alkyl-3-acylglycerol + CoA

Left side:
- 1-O-alkylglycerol [1(3)-O-alkylglycerol]: CHEBI:77997; formula C3H7O3R, charge 0; SMILES *OCC(O)CO
- an acyl-CoA [acyl-CoA(4−)]: CHEBI:58342; formula C22H31N7O17P3SR, charge -4; SMILES [1*]C(=O)SCCNC(=O)CCNC(=O)[C@H](O)C(C)(C)COP(=O)([O-])OP(=O)([O-])OC[C@H]1O[C@@H](n2cnc3c(N)ncnc32)[C@H](O)[C@@H]1OP(=O)([O-])[O-]
Right side:
- 1-O-alkyl-3-acylglycerol [1-alkyl-3-acylglycerol]: CHEBI:76225; formula C4H6O4R2, charge 0; SMILES *OCC(O)COC(*)=O
- CoA [coenzyme A(4−)]: CHEBI:57287; formula C21H32N7O16P3S, charge -4; SMILES CC(C)(COP(=O)([O-])OP(=O)([O-])OC[C@H]1O[C@@H](n2cnc3c(N)ncnc32)[C@H](O)[C@@H]1OP(=O)([O-])[O-])[C@@H](O)C(=O)NCCC(=O)NCCS
Reaction SMILES (left to right): *OCC(O)CO.[1*]C(=O)SCCNC(=O)CCNC(=O)[C@H](O)C(C)(C)COP(=O)([O-])OP(=O)([O-])OC[C@H]1O[C@@H](N2C=NC3=C2N=CN=C3N)[C@H](O)[C@@H]1OP(=O)([O-])[O-]>>*OCC(O)COC(*)=O.CC(C)(COP(=O)([O-])OP(=O)([O-])OC[C@H]1O[C@@H](N2C=NC3=C2N=CN=C3N)[C@H](O)[C@@H]1OP(=O)([O-])[O-])[C@@H](O)C(=O)NCCC(=O)NCCS
Status: approved, chemically balanced.
General form of 2 reaction(s):
- 1-O-(9Z-octadecenyl)-glycerol + (9Z)-octadecenoyl-CoA = 1-O-(9Z-octadecyl)-3-(9Z-octadecenoyl)-glycerol + CoA (RHEA:55340)
- 1-O-hexadecylglycerol + (9Z)-octadecenoyl-CoA = 1-O-hexadecyl-3-(9Z)-octadecenoylglycerol + CoA (RHEA:77575)

Enzymes curated in Swiss-Prot (7 proteins, 4 organisms):
- Homo sapiens (Human): MOGAT2, 2-acylglycerol O-acyltransferase 2 (Q3SYC2; physiological direction left-to-right; experimental; PMID:28420705); AWAT2, Acyl-CoA wax alcohol acyltransferase 2 (Q6E213; physiological direction left-to-right; experimental; PMID:28420705)
- Mus musculus (Mouse): Awat2, Acyl-CoA wax alcohol acyltransferase 2 (Q6E1M8; physiological direction left-to-right; by similarity); Mogat2, 2-acylglycerol O-acyltransferase 2 (Q80W94; physiological direction left-to-right; experimental; PMID:12730219)
- Xenopus laevis (African clawed frog): mogat2-a, 2-acylglycerol O-acyltransferase 2-A (Q2KHS5; physiological direction left-to-right; by similarity); mogat2-b, 2-acylglycerol O-acyltransferase 2-B (Q5M7F4; physiological direction left-to-right; by similarity)
- Xenopus tropicalis (Western clawed frog) (Silurana tropicalis): mogat2, 2-acylglycerol O-acyltransferase 2 (Q5M8H5; physiological direction left-to-right; by similarity)
